Integration of the CTD, histone tails, and the hexosamine biosynthetic pathway
O-GlcNAc and the Epigenetic Regulation of Gene Expression. Brian A. Lewis, et al. J Biol Chem. 2014 Dec 12;289(50):34440-34448. PMC4263851, F4

Integration of the CTD, histone tails, and the hexosamine biosynthetic pathway. The figure illustrates the numerous connections between nutrient inputs and the CTD, histones, and HSP. Firstly, levels of ACoA, glucose, glutamine, and uridine, as metabolic precursors, may impact synthesis of UDP-GlcNAc by the HBP, which in turn is manifested on the levels of O-GlcNAcylation of the CTD. Additionally, ACoA and AdoMet (SAM) levels likely affect the levels of methylation and acetylation of both the CTD and the histone tails, whereas UDP-GlcNAc levels may be reflected in histone H4 O-GlcNAcylation (). Of course, any perturbation of glucose and glycogen levels possibly impinges on the extent of CTD phosphorylation (P). Finally, the differing CTD modification states then likely affect, for example, the extent of H3K4 methylation via recruitment of histone methyltransferases (HMTs) to phosphorylated CTD (PCTD) residues. These points illustrate the interconnectivity between RNA pol II, histone tails and their epigenetics, and the HBP and other nutrient sources. pY1, phospho-Tyr-1; pS1, phospho-Ser-2; pT4, phospho-Thr-4; pS5, phospho-Ser-5; pS7, phospho-Ser-7.
